Organism: Homo sapiens
Source: DisGeNet, disease

Members (2):
- COQ2, COQ8A

Category: COENZYME Q10 DEFICIENCY, PRIMARY, 1